Organism: Homo sapiens
Source: miRTarBase
Content: experimentally tested microRNA to target interactions; genes are those of the organism named

Repressed targets with strong evidence (2):
- CCL2 (C-C motif chemokine ligand 2): ELISA, Luciferase reporter assay, qRT-PCR, Western blot; PMID 26126865
- CCL5 (C-C motif chemokine ligand 5): ELISA, Luciferase reporter assay, qRT-PCR, Western blot; PMID 26126865

Weak evidence from CLASH, PMID 23622248 (2):
- H1-4 (H1.4 linker histone, cluster member)
- MAGED1 (MAGE family member D1)

Weak evidence from HITS-CLIP, PMID 19536157 (1):
RAPH1

Weak evidence from HITS-CLIP, PMID 21572407 (1):
- BACH2 (BACH transcriptional regulator 2)

Weak evidence from HITS-CLIP, PMID 23313552 (6):
- ZNF107 (zinc finger protein 107)
- ZMIZ1 (zinc finger MIZ-type containing 1)
- ZNF117 (zinc finger protein 117)
- TLCD5 (TLC domain containing 5)
- WAC (WW domain containing adaptor with coiled-coil)
- FYN (FYN proto-oncogene, Src family tyrosine kinase)

Weak evidence from HITS-CLIP, PMID 23706177 (2):
OLR1, GNAT1

Weak evidence from HITS-CLIP, PMID 23824327 (12):
- NDUFS1 (NADH:ubiquinone oxidoreductase core subunit S1)
- DENND5B (DENN domain containing 5B)
- MOSMO (modulator of smoothened)
- PTPRF (protein tyrosine phosphatase receptor type F)
- RAB3IP (RAB3A interacting protein)
- LHFPL6 (LHFPL tetraspan subfamily member 6)
- JAG2 (jagged canonical Notch ligand 2)
- KCNB1 (potassium voltage-gated channel subfamily B member 1)
- PIAS1 (protein inhibitor of activated STAT 1)
- SEL1L3 (SEL1L family member 3)
- ACSM2B (acyl-CoA synthetase medium chain family member 2B)
- EPHX4 (epoxide hydrolase 4)

Weak evidence from HITS-CLIP, PMID 27418678 (6):
ACSM2A, KLF7, SLC44A1, TSC22D2, USP28, ZNF286B

Weak evidence from PAR-CLIP, PMID 20371350 (10):
- ARID1A (AT-rich interaction domain 1A)
- C17orf58 (chromosome 17 open reading frame 58)
- CADM1 (cell adhesion molecule 1)
- DLC1 (DLC1 Rho GTPase activating protein)
- DOCK7 (dedicator of cytokinesis 7)
- GPR141 (G protein-coupled receptor 141)
- POU2F1 (POU class 2 homeobox 1)
- RBM23 (RNA binding motif protein 23)
- SMARCA5 (SNF2 related chromatin remodeling ATPase 5)
- TRA2B (transformer 2 beta homolog)

Weak evidence from PAR-CLIP, PMID 21572407 (14):
ABI2, APP, ATP5MK, CITED2, IGF1R, INCENP, KLHL15, LMNB2, NUCLEOLIN, PTP4A1, RPS3, SCAMP2, STARD8, VEZF1

Weak evidence from PAR-CLIP, PMID 22012620 (5):
CCNB1 MYO10 TMPRSS12 TOP1MT RAD23B

Weak evidence from PAR-CLIP, PMID 22100165 (3):
GABRB3, TP53INP1, SMC3

Weak evidence from PAR-CLIP, PMID 23446348 (9):
ZFYVE21, FBXL3, HMGA2, SNRPB, HMGXB4, ANP32B, ZCCHC2, CALM2, FKBP14

Weak evidence from PAR-CLIP, PMID 23592263 (21):
- SCAMP1 (secretory carrier membrane protein 1)
- FNDC3A (fibronectin type III domain containing 3A)
- HAT1 (histone acetyltransferase 1)
- CKS2 (CDC28 protein kinase regulatory subunit 2)
- MRPS21 (mitochondrial ribosomal protein S21)
- FHL2 (four and a half LIM domains 2)
- PCGF3 (polycomb group ring finger 3)
- MT2A (metallothionein 2A)
- HMGB2 (high mobility group box 2)
- CAD (carbamoyl-phosphate synthetase 2, aspartate transcarbamylase, and dihydroorotase)
- MANBAL (mannosidase beta like)
- URM1 (ubiquitin related modifier 1)
- ARL10 (ARF like GTPase 10)
- KAT7 (lysine acetyltransferase 7)
- KPNA2 (karyopherin subunit alpha 2)
- RBM27 (RNA binding motif protein 27)
- RTL8A (retrotransposon Gag like 8A)
- CES3 (carboxylesterase 3)
- AGPAT5 (1-acylglycerol-3-phosphate O-acyltransferase 5)
- UBASH3B (ubiquitin associated and SH3 domain containing B)
- RAB5C (RAB5C, member RAS oncogene family)

Weak evidence from PAR-CLIP, PMID 24398324 (2):
- MAP7 (microtubule associated protein 7)
- SKIL (SKI like proto-oncogene)

Weak evidence from PAR-CLIP, PMID 26701625 (5):
- BCL2L1 (BCL2 like 1)
- CLUH (CLUH binding protein of NUMT mRNA)
- DAZAP2 (DAZ associated protein 2)
- HMGB1 (high mobility group box 1)
- ZNF704 (zinc finger protein 704)

Weak evidence from PAR-CLIP, PMID 27292025 (4):
ABHD12, ERN1, NFIX, PRRC2C

Weak evidence from qRT-PCR, PMID 25815883 (1):
- MYBPC3 (myosin binding protein C3)

microRNA: hsa-let-7g-3p
